Organism: Homo sapiens
Source: CORUM
Cell line: in vitro
Purification: affinity chromatography technology; two hybrid
Reference: PMID 14664718

Subunits (2):
- ESR1 (estrogen receptor 1): Estrogen receptor
- RBAK (RB associated KRAB zinc finger): RB-associated KRAB zinc finger protein

Complex: ESR1-RBAK complex
Functions: nucleus; cellular response to hormone stimulus; response to estrogen
Drugs: Using TALON matrix affinity experiments, it was shown that estradiol increases the formation of the ESR1-RBAK complex (PMID: 14664718).
